URA6 (SGD:S000001507)
Organism: Saccharomyces cerevisiae S288C
Type: Gene Ontology causal activity model

Annotated activities:
- URA6 has AMP kinase activity [PMID 1333436]
- URA6 has UMP kinase activity [PMID 1655742]
- URA6 acts in 'de novo' pyrimidine nucleobase biosynthetic process [PMID 8391780]
- URA6 acts in nucleobase-containing compound metabolic process [PMID 2549068]
Other statements:
- URA6 (located in cytoplasm) [PMID 8391780]
- URA6 (located in nucleus) [PMID 8391780]